iAM_Pk459: Teichoic acid biosynthesis
Organism: Plasmodium knowlesi strain H
1 reaction and 1 gene.
The model file names no subsystems; reactions are grouped by the subsystem or pathway that their identifiers have in BiGG, VMH, KEGG or MetaCyc, so a group may be only a fragment of its pathway.

- All trans Hexaprenyl diphosphate + Isopentenyl diphosphate → All-trans-Heptaprenyl diphosphate + Diphosphate in the cytosol. Trans-hexaprenyltranstransferase (EC 2.5.1.-), encoded by PKNH_0418400.